MNXR179059: TRANS-RXNBWI-115370.ce

Reaction: a hexose [side 1] = a hexose [side 2]
Mass and charge balanced. Transport between compartments.
Compounds:
- a hexose (MNXM1103577; metacycM:Hexoses), C6H12O6, charge 0, SMILES O=C(CO)C(O)C(O)C(O)CO

The same reaction in each source database:
- ModelSEED rxn29875 (TRANS-RXNBWI-115370.ce): Hexoses [outside] = Hexoses [inside]
